Category: basolateral cell membrane
Organism: Homo sapiens
Source: UniProt_location, locational category of intercellular communication
Parent category: plasma membrane

Members (141):
1. ABCA8, ABCC1, ABCC10, ABCC3, ABCC4, ABCC5, ADCY8, AJAP1, ALPK2, ANXA1, AQP2, AQP3, AQP4, AQP8, AQP9, ATP1A1, ATP1B3, ATP2B1, ATP2B2, ATP2C2, ATP6V0A4, ATP6V1B1, AURKA, BEST1, BEST2, BSND, CALHM1, CALHM3, CD1D, CD300LG, CD81, CHRM3, CLCN2, CLCNKA, CLCNKB, CLDN1, CLDN17, CLDN7, CXADR, DIO1, DLG1, DSTYK, ENPP1, EPPK1, ERBIN, FOLR1, FRMPD2, FXYD4, FXYD5, GPER1
2. GPIHBP1, HEPH, IQGAP1, KCNC2, KCNJ10, KCNJ16, KCNQ1, LEPR, LIN7A, LIN7B, LIN7C, MAP4K2, MAP7, MEGF11, MUC20, NEDD9, NOD1, NOD2, ORAI1, OTOF, PALM, PDPN, PKD2, PLPP3, PROM2, RHBG, SCTR, SLC12A2, SLC12A6, SLC14A1, SLC16A1, SLC16A10, SLC16A12, SLC16A3, SLC16A6, SLC16A7, SLC16A8, SLC17A5, SLC19A1, SLC22A1, SLC22A2, SLC22A3, SLC22A6, SLC22A7, SLC22A8, SLC22A9, SLC26A1, SLC26A11, SLC26A7, SLC29A1
3. SLC29A2, SLC2A9, SLC30A1, SLC31A1, SLC38A3, SLC39A14, SLC39A5, SLC39A8, SLC3A2, SLC40A1, SLC41A1, SLC43A2, SLC43A3, SLC46A1, SLC4A1, SLC4A10, SLC4A11, SLC4A2, SLC4A4, SLC4A5, SLC4A7, SLC4A8, SLC4A9, SLC5A3, SLC6A12, SLC6A13, SLC7A7, SLC7A8, SLC8A2, SLC9A1, SLC9A4, SLC9B2, SLCO1B1, SLCO1B3, SLCO2B1, SLCO3A1, SLCO4C1, SPEF1, TSHR, UMOD, WASF2